Integrative Analysis of Transgenic Alfalfa (Medicago sativa L.) Suggests New Metabolic Control Mechanisms for Monolignol Biosynthesis
Integrative Analysis of Transgenic Alfalfa (Medicago sativa L.) Suggests New Metabolic Control Mechanisms for Monolignol Biosynthesis. Yun Lee, et al. PLoS Comput Biol. 2011 May;7(5):e1002047. PMC3098223, F3

The reaction crossed out in red is dysfunctional in this particular transgenic strain. Two rows of colored boxes are placed either above horizontally plotted fluxes, or to the left of vertically plotted fluxes. The first row represents wild-type plants, whereas the second row refers to transgenic line (here a CCoAOMT-deficient plant). Each row contains seven colored boxes, which represent the seven stem internodes (with internodes 1 and 2 merged). In FBA and MOMA, all fluxes are normalized to the initial step in the pathway, namely the conversion of phenylalanine to cinnamic acid. Therefore, the color of each box shows the normalized steady-state value of the corresponding flux in one specific internode: low values are dark blue, intermediate values are white, and high values are dark red. Because all the reactions along a linear pathway have the same flux values at steady state, only the first one is shown.
